# thyB-dfrA-ypkP

Organism: Bacillus subtilis 168
Source: DBTBS 4.1

Genes
Genes Synonyms Direction Genome position Function COG ID
thyB
- 2297106..2297900 COG0207F
dfrA tmp - 2296603..2297109 COG0262H
ypkP
- 2295982..2296602

 

Operon evidence: Genome analysis
Reference:

Promoters

Binding factor Regulation Location Absolute position Binding seq.(cis-element) Experimental evidence
YqzB Positive -55:+1 2297924..2297981 ATAAAAAAATCATTTCTGGGTTCAGAAATGATTTTTTATTGTGTTACACTACTAGAAG Eckart RA, et al. (2009): RG, FT
SigA Promoter -55:+10 2297915..2297981 ATAAAAAAATCATTTCTGGGTTCAGAAATGATTTTTTATTGTGTTACACTACTAGAAGACTACTTTT Eckart RA, et al. (2009):

Terminator

Terminator sequence Absolute position Position from stop codon Free energy [kcal/mol] Downstream of
TACGTGCATAAAAAAGCGCAGTCGTGAAGACTGCGCTTTTCTGTTACTGTT
               >>>>>>>>     <<<<<<<<
2295957..2295977
5..25
-17.5
ypkP
